EC 2.5.1.58: protein farnesyltransferase (BRENDA) (part 5 of 11)
Reaction: farnesyl diphosphate + protein-cysteine = S-farnesyl protein + diphosphate

Bendale, P.; Olepu, S.; Suryadevara, P.K.; Bulbule, V.; Rivas, K.; Nallan, L.; Smart, B.; Yokoyama, K.; Ankala, S.; Pendyala, P.R.; Floyd, D.; Lombardo, L.J.; Williams, D.K.; Buckner, F.S.; Chakrabarti, D.; Verlinde, C.L.; Van Voorhis, W.C.; Gelb, M.H. Second generation tetrahydroquinoline-based protein farnesyltransferase inhibitors as antimalarials (2007), J. Med. Chem., 50, 4585-4605.
Organisms: Plasmodium falciparum, Rattus norvegicus
Inhibitors (-): N-[(6-chloro-2,1,3-benzothiadiazol-5-yl)methyl]-N-[6-cyano-1-[(1-methyl-1H-imidazol-5-yl)methyl]-1,2,3,4-tetrahydroquinolin-3-yl]pyridine-2-sulfonamide [Rattus norvegicus]; N-[1-[(1-methyl-1H-imidazol-5-yl)methyl]-6-phenyl-1,2,3,4-tetrahydroquinolin-3-yl]pyridine-2-sulfonamide (19% inhibition at 50 nM) [Plasmodium falciparum]; N-[1-[(1-methyl-1H-imidazol-5-yl)methyl]-6-phenyl-1,2,3,4-tetrahydroquinolin-3-yl]pyridine-2-sulfonamide [Rattus norvegicus]; N-[2-chloro-4-(methylsulfonyl)benzyl]-N-[6-cyano-1-[(1-methyl-1H-imidazol-5-yl)methyl]-1,2,3,4-tetrahydroquinolin-3-yl]-1-methyl-1H-imidazole-4-sulfonamide (99% inhibition at 50 nM) [Plasmodium falciparum]; N-[4-[[6-cyano-1-[(1-methyl-1H-imidazol-5-yl)methyl]-1,2,3,4-tetrahydroquinolin-3-yl](2-fluorobenzyl)sulfamoyl]phenyl]acetamide (25% inhibition at 50 nM) [Plasmodium falciparum]; N-[6-cyano-1-(1,2,3-thiadiazol-5-ylmethyl)-1,2,3,4-tetrahydroquinolin-3-yl]-N-(2-fluorobenzyl)-1-methyl-1H-imidazole-4-carboxamide (66% inhibition at 50 nM) [Plasmodium falciparum]; N-[6-cyano-1-(1H-imidazol-5-ylmethyl)-1,2,3,4-tetrahydroquinolin-3-yl]-N-(2-fluorobenzyl)-1-methyl-1H-imidazole-4-carboxamide (88% inhibition at 50 nM) [Plasmodium falciparum]; N-[6-cyano-1-(3-methyl-3H-imidazol-4-ylmethyl)-1,2,3,4-tetrahydro-quinolin-3-yl]-2-dimethylamino-N-(2-fluoro-benzyl)-acetamide (16% inhibition at 50 nM) [Plasmodium falciparum]; N-[6-cyano-1-(3-methyl-3H-imidazol-4-ylmethyl)-1,2,3,4-tetrahydro-quinolin-3-yl]-N-(2-fluoro-benzyl)-3-methylsulfanylpropionamide (52% inhibition at 50 nM) [Plasmodium falciparum]; N-[6-cyano-1-(3-methyl-3H-imidazol-4-ylmethyl)-1,2,3,4-tetrahydro-quinolin-3-yl]-N-(2-fluoro-benzyl)-4-methoxy-benzenesulfonamide (66% inhibition at 50 nM) [Plasmodium falciparum]; N-[6-cyano-1-(3-methyl-3H-imidazol-4-ylmethyl)-1,2,3,4-tetrahydro-quinolin-3-yl]-N-(4-methanesulfonyl-benzyl)-benzenesulfonamide (99% inhibition at 50 nM) [Plasmodium falciparum]; N-[6-cyano-1-[(1-methyl-1H-imidazol-5-yl)methyl]-1,2,3,4,6,7-hexahydroquinolin-3-yl]-N-([1-[(1-methyl-1H-imidazol-4-yl)sulfonyl]piperidin-4-yl]methyl)pyridine-2-sulfonamide (92% inhibition at 50 nM) [Plasmodium falciparum]; N-[6-cyano-1-[(1-methyl-1H-imidazol-5-yl)methyl]-1,2,3,4,6,7-hexahydroquinolin-3-yl]-N-[(1-propanoylpiperidin-4-yl)methyl]pyridine-2-sulfonamide (99% inhibition at 50 nM) [Plasmodium falciparum]; N-[6-cyano-1-[(1-methyl-1H-imidazol-5-yl)methyl]-1,2,3,4,6,7-hexahydroquinolin-3-yl]-N-[[1-(2-methylacryloyl)piperidin-4-yl]methyl]pyridine-2-sulfonamide (complete inhibition at 50 nM) [Plasmodium falciparum]; N-[6-cyano-1-[(1-methyl-1H-imidazol-5-yl)methyl]-1,2,3,4,6,7-hexahydroquinolin-3-yl]-N-[[1-(2-methylpropanoyl)piperidin-4-yl]methyl]pyridine-2-sulfonamide (98% inhibition at 50 nM) [Plasmodium falciparum]; N-[6-cyano-1-[(1-methyl-1H-imidazol-5-yl)methyl]-1,2,3,4,6,7-hexahydroquinolin-3-yl]-N-[[1-(3,3-dimethylbutanoyl)piperidin-4-yl]methyl]pyridine-2-sulfonamide (96% inhibition at 50 nM) [Plasmodium falciparum]; N-[6-cyano-1-[(1-methyl-1H-imidazol-5-yl)methyl]-1,2,3,4,6,7-hexahydroquinolin-3-yl]-N-[[1-(3,3-dimethylbutanoyl)piperidin-4-yl]methyl]pyridine-2-sulfonamide [Rattus norvegicus]; N-[6-cyano-1-[(1-methyl-1H-imidazol-5-yl)methyl]-1,2,3,4,6,7-hexahydroquinolin-3-yl]-N-[[1-(cyclopentylcarbonyl)piperidin-4-yl]methyl]pyridine-2-sulfonamide (complete inhibition at 50 nM) [Plasmodium falciparum]; N-[6-cyano-1-[(1-methyl-1H-imidazol-5-yl)methyl]-1,2,3,4,6,7-hexahydroquinolin-3-yl]-N-[[1-(cyclopropylcarbonyl)piperidin-4-yl]methyl]pyridine-2-sulfonamide (complete inhibition at 50 nM) [Plasmodium falciparum]; N-[6-cyano-1-[(1-methyl-1H-imidazol-5-yl)methyl]-1,2,3,4,6,7-hexahydroquinolin-3-yl]-N-[[1-(ethylsulfonyl)piperidin-4-yl]methyl]pyridine-2-sulfonamide (96% inhibition at 50 nM) [Plasmodium falciparum]; N-[6-cyano-1-[(1-methyl-1H-imidazol-5-yl)methyl]-1,2,3,4,6,7-hexahydroquinolin-3-yl]-N-[[1-(furan-3-ylcarbonyl)piperidin-4-yl]methyl]pyridine-2-sulfonamide (92% inhibition at 50 nM) [Plasmodium falciparum]; N-[6-cyano-1-[(1-methyl-1H-imidazol-5-yl)methyl]-1,2,3,4,6,7-hexahydroquinolin-3-yl]-N-[[1-(methylsulfonyl)piperidin-4-yl]methyl]pyridine-2-sulfonamide (98% inhibition at 50 nM) [Plasmodium falciparum]
Inhibitors (-): N-[6-cyano-1-[(1-methyl-1H-imidazol-5-yl)methyl]-1,2,3,4,6,7-hexahydroquinolin-3-yl]-N-[[1-(phenylcarbonyl)piperidin-4-yl]methyl]pyridine-2-sulfonamide (94% inhibition at 50 nM) [Plasmodium falciparum]; N-[6-cyano-1-[(1-methyl-1H-imidazol-5-yl)methyl]-1,2,3,4,6,7-hexahydroquinolin-3-yl]-N-[[1-(phenylcarbonyl)piperidin-4-yl]methyl]pyridine-2-sulfonamide [Rattus norvegicus]; N-[6-cyano-1-[(1-methyl-1H-imidazol-5-yl)methyl]-1,2,3,4,6,7-hexahydroquinolin-3-yl]-N-[[1-(piperidin-1-ylcarbonyl)piperidin-4-yl]methyl]pyridine-2-sulfonamide (94% inhibition at 50 nM) [Plasmodium falciparum]; N-[6-cyano-1-[(1-methyl-1H-imidazol-5-yl)methyl]-1,2,3,4,6,7-hexahydroquinolin-3-yl]-N-[[1-(pyrrolidin-1-ylcarbonyl)piperidin-4-yl]methyl]pyridine-2-sulfonamide (99% inhibition at 50 nM) [Plasmodium falciparum]; N-[6-cyano-1-[(1-methyl-1H-imidazol-5-yl)methyl]-1,2,3,4,6,7-hexahydroquinolin-3-yl]-N-[[1-(thiophen-3-ylcarbonyl)piperidin-4-yl]methyl]pyridine-2-sulfonamide (99% inhibition at 50 nM) [Plasmodium falciparum]; N-[6-cyano-1-[(1-methyl-1H-imidazol-5-yl)methyl]-1,2,3,4-tetrahydroquinolin-3-yl]-1-methyl-N-(2-methylbenzyl)-1H-imidazole-4-sulfonamide (complete inhibition at 50 nM) [Plasmodium falciparum]; N-[6-cyano-1-[(1-methyl-1H-imidazol-5-yl)methyl]-1,2,3,4-tetrahydroquinolin-3-yl]-1-methyl-N-(2-phenylethyl)-1H-imidazole-4-sulfonamide (97% inhibition at 50 nM) [Plasmodium falciparum]; N-[6-cyano-1-[(1-methyl-1H-imidazol-5-yl)methyl]-1,2,3,4-tetrahydroquinolin-3-yl]-1-methyl-N-(2-piperidin-1-ylethyl)-1H-imidazole-4-sulfonamide (93% inhibition at 50 nM) [Plasmodium falciparum]; N-[6-cyano-1-[(1-methyl-1H-imidazol-5-yl)methyl]-1,2,3,4-tetrahydroquinolin-3-yl]-1-methyl-N-(2-thiophen-3-ylethyl)-1H-imidazole-4-sulfonamide (complete inhibition at 50 nM) [Plasmodium falciparum]; N-[6-cyano-1-[(1-methyl-1H-imidazol-5-yl)methyl]-1,2,3,4-tetrahydroquinolin-3-yl]-1-methyl-N-(piperidin-4-ylmethyl)-1H-imidazole-4-sulfonamide (65% inhibition at 50 nM) [Plasmodium falciparum]; N-[6-cyano-1-[(1-methyl-1H-imidazol-5-yl)methyl]-1,2,3,4-tetrahydroquinolin-3-yl]-1-methyl-N-(pyridin-2-ylmethyl)-1H-imidazole-4-sulfonamide (98% inhibition at 50 nM) [Plasmodium falciparum]; N-[6-cyano-1-[(1-methyl-1H-imidazol-5-yl)methyl]-1,2,3,4-tetrahydroquinolin-3-yl]-1-methyl-N-(pyridin-3-ylmethyl)-1H-imidazole-4-sulfonamide (99% inhibition at 50 nM) [Plasmodium falciparum]; N-[6-cyano-1-[(1-methyl-1H-imidazol-5-yl)methyl]-1,2,3,4-tetrahydroquinolin-3-yl]-1-methyl-N-(quinolin-7-ylmethyl)-1H-imidazole-4-sulfonamide (99% inhibition at 50 nM) [Plasmodium falciparum]; N-[6-cyano-1-[(1-methyl-1H-imidazol-5-yl)methyl]-1,2,3,4-tetrahydroquinolin-3-yl]-1-methyl-N-(thiophen-3-ylmethyl)-1H-imidazole-4-sulfonamide (99% inhibition at 50 nM) [Plasmodium falciparum]; N-[6-cyano-1-[(1-methyl-1H-imidazol-5-yl)methyl]-1,2,3,4-tetrahydroquinolin-3-yl]-1-methyl-N-[(5-phenyl-1,3-oxazol-4-yl)methyl]-1H-imidazole-4-sulfonamide (92% inhibition at 50 nM) [Plasmodium falciparum]; N-[6-cyano-1-[(1-methyl-1H-imidazol-5-yl)methyl]-1,2,3,4-tetrahydroquinolin-3-yl]-1-methyl-N-[2-(1H-pyrrol-1-yl)ethyl]-1H-imidazole-4-sulfonamide (99% inhibition at 50 nM) [Plasmodium falciparum]; N-[6-cyano-1-[(1-methyl-1H-imidazol-5-yl)methyl]-1,2,3,4-tetrahydroquinolin-3-yl]-1-methyl-N-[2-(trifluoromethyl)benzyl]-1H-imidazole-4-sulfonamide (99% inhibition at 50 nM) [Plasmodium falciparum]; N-[6-cyano-1-[(1-methyl-1H-imidazol-5-yl)methyl]-1,2,3,4-tetrahydroquinolin-3-yl]-1-methyl-N-[2-[2-(trifluoromethyl)phenyl]ethyl]-1H-imidazole-4-sulfonamide (99% inhibition at 50 nM) [Plasmodium falciparum]; N-[6-cyano-1-[(1-methyl-1H-imidazol-5-yl)methyl]-1,2,3,4-tetrahydroquinolin-3-yl]-1-methyl-N-[4-(1H-1,2,4-triazol-1-yl)benzyl]-1H-imidazole-4-sulfonamide (93% inhibition at 50 nM) [Plasmodium falciparum]; N-[6-cyano-1-[(1-methyl-1H-imidazol-5-yl)methyl]-1,2,3,4-tetrahydroquinolin-3-yl]-1-methyl-N-[4-(1H-pyrazol-1-yl)benzyl]-1H-imidazole-4-sulfonamide (98% inhibition at 50 nM) [Plasmodium falciparum]; N-[6-cyano-1-[(1-methyl-1H-imidazol-5-yl)methyl]-1,2,3,4-tetrahydroquinolin-3-yl]-1-methyl-N-[4-(1H-pyrazol-1-yl)benzyl]-1H-imidazole-4-sulfonamide [Rattus norvegicus]
Inhibitors (-): N-[6-cyano-1-[(1-methyl-1H-imidazol-5-yl)methyl]-1,2,3,4-tetrahydroquinolin-3-yl]-1-methyl-N-[4-(1H-pyrrol-1-yl)benzyl]-1H-imidazole-4-sulfonamide (99% inhibition at 50 nM) [Plasmodium falciparum]; N-[6-cyano-1-[(1-methyl-1H-imidazol-5-yl)methyl]-1,2,3,4-tetrahydroquinolin-3-yl]-1-methyl-N-[4-(methylsulfonyl)benzyl]-1H-pyrazole-4-sulfonamide (97% inhibition at 50 nM) [Plasmodium falciparum]; N-[6-cyano-1-[(1-methyl-1H-imidazol-5-yl)methyl]-1,2,3,4-tetrahydroquinolin-3-yl]-1-methyl-N-[[5-(trifluoromethyl)furan-2-yl]methyl]-1H-imidazole-4-sulfonamide (97% inhibition at 50 nM) [Plasmodium falciparum]; N-[6-cyano-1-[(1-methyl-1H-imidazol-5-yl)methyl]-1,2,3,4-tetrahydroquinolin-3-yl]-3-fluoro-N-[4-(methylsulfonyl)benzyl]benzenesulfonamide (96% inhibition at 50 nM) [Plasmodium falciparum]; N-[6-cyano-1-[(1-methyl-1H-imidazol-5-yl)methyl]-1,2,3,4-tetrahydroquinolin-3-yl]-4-methoxy-N-[4-(methylsulfonyl)benzyl]benzenesulfonamide (97% inhibition at 50 nM) [Plasmodium falciparum]; N-[6-cyano-1-[(1-methyl-1H-imidazol-5-yl)methyl]-1,2,3,4-tetrahydroquinolin-3-yl]-N-(2-ethoxybenzyl)-1-methyl-1H-imidazole-4-sulfonamide (11% inhibition at 50 nM) [Plasmodium falciparum]; N-[6-cyano-1-[(1-methyl-1H-imidazol-5-yl)methyl]-1,2,3,4-tetrahydroquinolin-3-yl]-N-(2-fluorobenzyl)-1-methyl-1H-imidazole-4-carboxamide (92% inhibition at 50 nM) [Plasmodium falciparum]; N-[6-cyano-1-[(1-methyl-1H-imidazol-5-yl)methyl]-1,2,3,4-tetrahydroquinolin-3-yl]-N-(2-fluorobenzyl)-1-methyl-1H-imidazole-4-sulfonamide (96% inhibition at 50 nM; complete inhibition at 50 nM) [Plasmodium falciparum]; N-[6-cyano-1-[(1-methyl-1H-imidazol-5-yl)methyl]-1,2,3,4-tetrahydroquinolin-3-yl]-N-(2-fluorobenzyl)-1-methyl-1H-imidazole-4-sulfonamide [Rattus norvegicus]; N-[6-cyano-1-[(1-methyl-1H-imidazol-5-yl)methyl]-1,2,3,4-tetrahydroquinolin-3-yl]-N-(2-fluorobenzyl)-2,1,3-benzothiadiazole-4-sulfonamide (74% inhibition at 50 nM) [Plasmodium falciparum]; N-[6-cyano-1-[(1-methyl-1H-imidazol-5-yl)methyl]-1,2,3,4-tetrahydroquinolin-3-yl]-N-(2-fluorobenzyl)-2-methoxyacetamide (56% inhibition at 50 nM) [Plasmodium falciparum]; N-[6-cyano-1-[(1-methyl-1H-imidazol-5-yl)methyl]-1,2,3,4-tetrahydroquinolin-3-yl]-N-(2-fluorobenzyl)-3-(methylsulfanyl)propanamide (52% inhibition at 50 nM) [Plasmodium falciparum]; N-[6-cyano-1-[(1-methyl-1H-imidazol-5-yl)methyl]-1,2,3,4-tetrahydroquinolin-3-yl]-N-(2-fluorobenzyl)-N',N'-dimethylsulfamide (62% inhibition at 50 nM) [Plasmodium falciparum]; N-[6-cyano-1-[(1-methyl-1H-imidazol-5-yl)methyl]-1,2,3,4-tetrahydroquinolin-3-yl]-N-(2-fluorobenzyl)acetamide (43% inhibition at 50 nM) [Plasmodium falciparum]; N-[6-cyano-1-[(1-methyl-1H-imidazol-5-yl)methyl]-1,2,3,4-tetrahydroquinolin-3-yl]-N-(2-fluorobenzyl)benzenesulfonamide (86% inhibition at 50 nM) [Plasmodium falciparum]; N-[6-cyano-1-[(1-methyl-1H-imidazol-5-yl)methyl]-1,2,3,4-tetrahydroquinolin-3-yl]-N-(2-fluorobenzyl)cyclopropanecarboxamide (33% inhibition at 50 nM) [Plasmodium falciparum]; N-[6-cyano-1-[(1-methyl-1H-imidazol-5-yl)methyl]-1,2,3,4-tetrahydroquinolin-3-yl]-N-(2-fluorobenzyl)ethanesulfonamide (61% inhibition at 50 nM) [Plasmodium falciparum]; N-[6-cyano-1-[(1-methyl-1H-imidazol-5-yl)methyl]-1,2,3,4-tetrahydroquinolin-3-yl]-N-(2-fluorobenzyl)methanesulfonamide (51% inhibition at 50 nM) [Plasmodium falciparum]; N-[6-cyano-1-[(1-methyl-1H-imidazol-5-yl)methyl]-1,2,3,4-tetrahydroquinolin-3-yl]-N-(2-fluorobenzyl)propane-1-sulfonamide (41% inhibition at 50 nM) [Plasmodium falciparum]; N-[6-cyano-1-[(1-methyl-1H-imidazol-5-yl)methyl]-1,2,3,4-tetrahydroquinolin-3-yl]-N-(2-fluorobenzyl)pyridine-2-sulfonamide (complete inhibition at 50 nM) [Plasmodium falciparum]; N-[6-cyano-1-[(1-methyl-1H-imidazol-5-yl)methyl]-1,2,3,4-tetrahydroquinolin-3-yl]-N-(2-methylbenzyl)pyridine-2-sulfonamide (98% inhibition at 50 nM) [Plasmodium falciparum]; N-[6-cyano-1-[(1-methyl-1H-imidazol-5-yl)methyl]-1,2,3,4-tetrahydroquinolin-3-yl]-N-(3-methoxypropyl)pyridine-2-sulfonamide (93% inhibition at 50 nM) [Plasmodium falciparum]
Inhibitors (-): N-[6-cyano-1-[(1-methyl-1H-imidazol-5-yl)methyl]-1,2,3,4-tetrahydroquinolin-3-yl]-N-(5-methoxypentyl)pyridine-2-sulfonamide (96% inhibition at 50 nM) [Plasmodium falciparum]; N-[6-cyano-1-[(1-methyl-1H-imidazol-5-yl)methyl]-1,2,3,4-tetrahydroquinolin-3-yl]-N-(pyridin-2-ylmethyl)pyridine-2-sulfonamide (complete inhibition at 50 nM) [Plasmodium falciparum]; N-[6-cyano-1-[(1-methyl-1H-imidazol-5-yl)methyl]-1,2,3,4-tetrahydroquinolin-3-yl]-N-(pyridin-2-ylmethyl)pyridine-2-sulfonamide [Rattus norvegicus]; N-[6-cyano-1-[(1-methyl-1H-imidazol-5-yl)methyl]-1,2,3,4-tetrahydroquinolin-3-yl]-N-(pyridin-2-ylsulfonyl)glycine (81% inhibition at 50 nM) [Plasmodium falciparum]; N-[6-cyano-1-[(1-methyl-1H-imidazol-5-yl)methyl]-1,2,3,4-tetrahydroquinolin-3-yl]-N-(pyridin-3-ylmethyl)pyridine-2-sulfonamide (15% inhibition at 50 nM) [Plasmodium falciparum]; N-[6-cyano-1-[(1-methyl-1H-imidazol-5-yl)methyl]-1,2,3,4-tetrahydroquinolin-3-yl]-N-(quinolin-8-ylmethyl)pyridine-2-sulfonamide (88% inhibition at 50 nM) [Plasmodium falciparum]; N-[6-cyano-1-[(1-methyl-1H-imidazol-5-yl)methyl]-1,2,3,4-tetrahydroquinolin-3-yl]-N-[(1-methyl-1H-imidazol-4-yl)sulfonyl]glycine (97% inhibition at 50 nM) [Plasmodium falciparum]; N-[6-cyano-1-[(1-methyl-1H-imidazol-5-yl)methyl]-1,2,3,4-tetrahydroquinolin-3-yl]-N-[(2-phenyl-2H-1,2,3-triazol-4-yl)methyl]pyridine-2-sulfonamide (97% inhibition at 50 nM) [Plasmodium falciparum]; N-[6-cyano-1-[(1-methyl-1H-imidazol-5-yl)methyl]-1,2,3,4-tetrahydroquinolin-3-yl]-N-[(3,5-dimethylisoxazol-4-yl)methyl]-1-methyl-1H-imidazole-4-sulfonamide (complete inhibition at 50 nM) [Plasmodium falciparum]; N-[6-cyano-1-[(1-methyl-1H-imidazol-5-yl)methyl]-1,2,3,4-tetrahydroquinolin-3-yl]-N-[(4-phenyl-1,3-oxazol-5-yl)methyl]pyridine-2-sulfonamide (98% inhibition at 50 nM; complete inhibition at 50 nM) [Plasmodium falciparum]; N-[6-cyano-1-[(1-methyl-1H-imidazol-5-yl)methyl]-1,2,3,4-tetrahydroquinolin-3-yl]-N-[(4-phenyl-1,3-oxazol-5-yl)methyl]pyridine-2-sulfonamide [Rattus norvegicus]; N-[6-cyano-1-[(1-methyl-1H-imidazol-5-yl)methyl]-1,2,3,4-tetrahydroquinolin-3-yl]-N-[(5-methylisoxazol-3-yl)methyl]pyridine-2-sulfonamide (94% inhibition at 50 nM) [Plasmodium falciparum]; N-[6-cyano-1-[(1-methyl-1H-imidazol-5-yl)methyl]-1,2,3,4-tetrahydroquinolin-3-yl]-N-[(5-methylisoxazol-4-yl)methyl]pyridine-2-sulfonamide (96% inhibition at 50 nM) [Plasmodium falciparum]; N-[6-cyano-1-[(1-methyl-1H-imidazol-5-yl)methyl]-1,2,3,4-tetrahydroquinolin-3-yl]-N-[2-(1,3-dioxo-1,3-dihydro-2H-isoindol-2-yl)ethyl]-1-methyl-1H-imidazole-4-sulfonamide (98% inhibition at 50 nM) [Plasmodium falciparum]; N-[6-cyano-1-[(1-methyl-1H-imidazol-5-yl)methyl]-1,2,3,4-tetrahydroquinolin-3-yl]-N-[2-(1,3-dioxo-1,3-dihydro-2H-isoindol-2-yl)ethyl]pyridine-2-sulfonamide (96% inhibition at 50 nM) [Plasmodium falciparum]; N-[6-cyano-1-[(1-methyl-1H-imidazol-5-yl)methyl]-1,2,3,4-tetrahydroquinolin-3-yl]-N-[2-(1H-imidazol-1-yl)ethyl]pyridine-2-sulfonamide (95% inhibition at 50 nM) [Plasmodium falciparum]; N-[6-cyano-1-[(1-methyl-1H-imidazol-5-yl)methyl]-1,2,3,4-tetrahydroquinolin-3-yl]-N-[2-(1H-indol-3-yl)ethyl]-1-methyl-1H-imidazole-4-sulfonamide (97% inhibition at 50 nM) [Plasmodium falciparum]; N-[6-cyano-1-[(1-methyl-1H-imidazol-5-yl)methyl]-1,2,3,4-tetrahydroquinolin-3-yl]-N-[2-(1H-pyrrol-1-yl)ethyl]pyridine-2-sulfonamide (99% inhibition at 50 nM) [Plasmodium falciparum]; N-[6-cyano-1-[(1-methyl-1H-imidazol-5-yl)methyl]-1,2,3,4-tetrahydroquinolin-3-yl]-N-[2-(1H-pyrrol-1-yl)ethyl]pyridine-2-sulfonamide [Rattus norvegicus]; N-[6-cyano-1-[(1-methyl-1H-imidazol-5-yl)methyl]-1,2,3,4-tetrahydroquinolin-3-yl]-N-[2-(2,3-dihydro-1,4-benzodioxin-5-yloxy)ethyl]pyridine-2-sulfonamide (88% inhibition at 50 nM) [Plasmodium falciparum]; N-[6-cyano-1-[(1-methyl-1H-imidazol-5-yl)methyl]-1,2,3,4-tetrahydroquinolin-3-yl]-N-[2-(2,3-dihydro-1H-indol-1-yl)ethyl]pyridine-2-sulfonamide (98% inhibition at 50 nM) [Plasmodium falciparum]; N-[6-cyano-1-[(1-methyl-1H-imidazol-5-yl)methyl]-1,2,3,4-tetrahydroquinolin-3-yl]-N-[2-(2,5-dihydrothiophen-3-yl)ethyl]-1-methyl-1H-imidazole-4-sulfonamide (complete inhibition at 50 nM) [Plasmodium falciparum]
Inhibitors (-): N-[6-cyano-1-[(1-methyl-1H-imidazol-5-yl)methyl]-1,2,3,4-tetrahydroquinolin-3-yl]-N-[2-(2-fluorophenyl)ethyl]pyridine-2-sulfonamide (98% inhibition at 50 nM) [Plasmodium falciparum]; N-[6-cyano-1-[(1-methyl-1H-imidazol-5-yl)methyl]-1,2,3,4-tetrahydroquinolin-3-yl]-N-[2-(4-fluorophenyl)ethyl]pyridine-2-sulfonamide (96% inhibition at 50 nM) [Plasmodium falciparum]; N-[6-cyano-1-[(1-methyl-1H-imidazol-5-yl)methyl]-1,2,3,4-tetrahydroquinolin-3-yl]-N-[2-(5,5-dimethyl-1,3-dioxan-2-yl)ethyl]pyridine-2-sulfonamide (95% inhibition at 50 nM) [Plasmodium falciparum]; N-[6-cyano-1-[(1-methyl-1H-imidazol-5-yl)methyl]-1,2,3,4-tetrahydroquinolin-3-yl]-N-[2-(dimethylamino)ethyl]-1-methyl-1H-imidazole-4-sulfonamide (64% inhibition at 50 nM) [Plasmodium falciparum]; N-[6-cyano-1-[(1-methyl-1H-imidazol-5-yl)methyl]-1,2,3,4-tetrahydroquinolin-3-yl]-N-[2-(trifluoromethyl)benzyl]pyridine-2-sulfonamide (91% inhibition at 50 nM) [Plasmodium falciparum]; N-[6-cyano-1-[(1-methyl-1H-imidazol-5-yl)methyl]-1,2,3,4-tetrahydroquinolin-3-yl]-N-[3-(1H-1,2,4-triazol-1-yl)benzyl]pyridine-2-sulfonamide (53% inhibition at 50 nM) [Plasmodium falciparum]; N-[6-cyano-1-[(1-methyl-1H-imidazol-5-yl)methyl]-1,2,3,4-tetrahydroquinolin-3-yl]-N-[3-(1H-pyrazol-1-yl)benzyl]pyridine-2-sulfonamide (90% inhibition at 50 nM) [Plasmodium falciparum]; N-[6-cyano-1-[(1-methyl-1H-imidazol-5-yl)methyl]-1,2,3,4-tetrahydroquinolin-3-yl]-N-[3-(1H-pyrrol-1-yl)benzyl]pyridine-2-sulfonamide (97% inhibition at 50 nM) [Plasmodium falciparum]; N-[6-cyano-1-[(1-methyl-1H-imidazol-5-yl)methyl]-1,2,3,4-tetrahydroquinolin-3-yl]-N-[3-(dimethylamino)propyl]-1-methyl-1H-imidazole-4-sulfonamide (34% inhibition at 50 nM) [Plasmodium falciparum]; N-[6-cyano-1-[(1-methyl-1H-imidazol-5-yl)methyl]-1,2,3,4-tetrahydroquinolin-3-yl]-N-[4-(1,3-dioxo-1,3-dihydro-2H-isoindol-2-yl)butyl]-1-methyl-1H-imidazole-4-sulfonamide (97% inhibition at 50 nM) [Plasmodium falciparum]; N-[6-cyano-1-[(1-methyl-1H-imidazol-5-yl)methyl]-1,2,3,4-tetrahydroquinolin-3-yl]-N-[4-(1,3-dioxo-1,3-dihydro-2H-isoindol-2-yl)butyl]pyridine-2-sulfonamide (92% inhibition at 50 nM) [Plasmodium falciparum]; N-[6-cyano-1-[(1-methyl-1H-imidazol-5-yl)methyl]-1,2,3,4-tetrahydroquinolin-3-yl]-N-[4-(3,4-dimethyl-2,6-dioxo-3,6-dihydropyrimidin-1(2H)-yl)butyl]pyridine-2-sulfonamide (90% inhibition at 50 nM) [Plasmodium falciparum]; N-[6-cyano-1-[(1-methyl-1H-imidazol-5-yl)methyl]-1,2,3,4-tetrahydroquinolin-3-yl]-N-[4-[(1,3-dioxo-1,3-dihydro-2H-isoindol-2-yl)oxy]butyl]-1-methyl-1H-imidazole-4-sulfonamide (99% inhibition at 50 nM) [Plasmodium falciparum]; N-[6-cyano-1-[(1-methyl-1H-imidazol-5-yl)methyl]-1,2,3,4-tetrahydroquinolin-3-yl]-N-[4-[(1,3-dioxo-1,3-dihydro-2H-isoindol-2-yl)oxy]butyl]pyridine-2-sulfonamide (84% inhibition at 50 nM) [Plasmodium falciparum]; N-[6-cyano-1-[(1-methyl-1H-imidazol-5-yl)methyl]-1,2,3,4-tetrahydroquinolin-3-yl]-N-[[5-(trifluoromethyl)furan-2-yl]methyl]pyridine-2-sulfonamide (84% inhibition at 50 nM) [Plasmodium falciparum]; N-{6-cyano-1-[(1-methyl-1H-imidazol-5-yl)methyl]-1,2,3,4-tetrahydroquinolin-3-yl}-N-(3-methoxypropyl)-1-methyl-1H-imidazole-4-sulfonamide [Plasmodium falciparum]; N2-[1-(2-aminoethyl)-6-cyano-1,2,3,4-tetrahydroquinolin-3-yl]-N-tert-butyl-N2-[(1-methyl-1H-imidazol-2-yl)sulfonyl]glycinamide (11% inhibition at 50 nM) [Plasmodium falciparum]; N2-[1-[2-(acetylamino)-4-methyl-1,3-thiazol-5-yl]-6-cyano-1,2,3,4-tetrahydroquinolin-3-yl]-N-tert-butyl-N2-[(1-methyl-1H-imidazol-2-yl)sulfonyl]glycinamide (11% inhibition at 50 nM) [Plasmodium falciparum]; N2-[6-cyano-1-[(1-methyl-1H-imidazol-5-yl)methyl]-1,2,3,4-tetrahydroquinolin-3-yl]-N2-(pyridin-2-ylsulfonyl)glycinamide (82% inhibition at 50 nM) [Plasmodium falciparum]; pyridine-2-sulfonic acid (1-benzenesulfonyl-piperidin-4-ylmethyl)-[6-cyano-1-(3-methyl-3H-imidazol-4-ylmethyl)-1,2,3,4-tetrahydro-quinolin-3-yl]-amide [Plasmodium falciparum]; pyridine-2-sulfonic acid [6-cyano-1-(3-methyl-3H-imidazol-4-ylmethyl)-1,2,3,4-tetrahydro-quinolin-3-yl]-(1-methanesulfonyl-piperidin-4-ylmethyl)-amide (99% inhibition at 50 nM) [Plasmodium falciparum]
Inhibitors (-): pyridine-2-sulfonic acid [6-cyano-1-(3-methyl-3H-imidazol-4-ylmethyl)-1,2,3,4-tetrahydro-quinolin-3-yl]-(2-pyrazol-1-ylethyl)-amide (99% inhibition at 50 nM) [Plasmodium falciparum]; pyridine-2-sulfonic acid [6-cyano-1-(3-methyl-3H-imidazol-4-ylmethyl)-1,2,3,4-tetrahydro-quinolin-3-yl]-(4-fluoro-benzyl)-amide (91% inhibition at 50 nM) [Plasmodium falciparum]; pyridine-2-sulfonic acid [6-cyano-1-(3-methyl-3H-imidazol-4-ylmethyl)-1,2,3,4-tetrahydro-quinolin-3-yl]-(4-methanesulfonyl-benzyl)-amide (96% inhibition at 50 nM) [Plasmodium falciparum]; pyridine-2-sulfonic acid [6-cyano-1-(3-methyl-3H-imidazol-4-ylmethyl)-1,2,3,4-tetrahydro-quinolin-3-yl]-piperidin-4-ylmethylamide (18% inhibition at 50 nM) [Plasmodium falciparum]; pyridine-2-sulfonic acid [6-cyano-1-(3-methyl-3H-imidazol-4-ylmethyl)-1,2,3,4-tetrahydro-quinolin-3-yl]-[1-(2,2-dimethylpropionyl)-piperidin-4-ylmethyl]-amide (99% inhibition at 50 nM) [Plasmodium falciparum]; pyridine-2-sulfonic acid [6-cyano-1-(3-methyl-3H-imidazol-4-ylmethyl)-1,2,3,4-tetrahydro-quinolin-3-yl]-[1-(3,3,3-trifluoropropionyl)-piperidin-4-ylmethyl]-amide (98% inhibition at 50 nM) [Plasmodium falciparum]; pyridine-2-sulfonic acid [6-cyano-1-(3-methyl-3H-imidazol-4-ylmethyl)-1,2,3,4-tetrahydro-quinolin-3-yl]-[2-(2-trifluoromethyl-phenyl)-ethyl]-amide (95% inhibition at 50 nM) [Plasmodium falciparum]; tert-butyl 4-[([1-[(1-methyl-1H-imidazol-5-yl)methyl]-6-phenyl-1,2,3,4-tetrahydroquinolin-3-yl][(1-methyl-1H-imidazol-4-yl)sulfonyl]amino)methyl]piperidine-1-carboxylate (33% inhibition at 50 nM) [Plasmodium falciparum]; tert-butyl 4-[[[6-cyano-1-[(1-methyl-1H-imidazol-5-yl)methyl]-1,2,3,4-tetrahydroquinolin-3-yl](pyridin-2-ylsulfonyl)amino]methyl]piperidine-1-carboxylate (69% inhibition at 50 nM) [Rattus norvegicus]; tert-butyl N-[6-cyano-1-[(1-methyl-1H-imidazol-5-yl)methyl]-1,2,3,4-tetrahydroquinolin-3-yl]-N-(phenylcarbonyl)glycinate [Plasmodium falciparum]; tert-butyl N-[6-cyano-1-[(1-methyl-1H-imidazol-5-yl)methyl]-1,2,3,4-tetrahydroquinolin-3-yl]-N-[(1-methyl-1H-imidazol-4-yl)carbonyl]glycinate [Plasmodium falciparum]; tert-butyl N-[6-cyano-1-[(1-methyl-1H-imidazol-5-yl)methyl]-1,2,3,4-tetrahydroquinolin-3-yl]-N-[(5-methylisoxazol-3-yl)carbonyl]glycinate [Plasmodium falciparum]; tert-butyl [2-([1-[(1-methyl-1H-imidazol-5-yl)methyl]-6-phenyl-1,2,3,4-tetrahydroquinolin-3-yl][(1-methyl-1H-imidazol-4-yl)sulfonyl]amino)ethyl]carbamate (98% inhibition at 50 nM) [Plasmodium falciparum]; tert-butyl [2-([6-cyano-1-[(1-methyl-1H-imidazol-5-yl)methyl]-1,2,3,4-tetrahydroquinolin-3-yl][(1-methyl-1H-imidazol-4-yl)sulfonyl]amino)ethyl]carbamate (99% inhibition at 50 nM) [Plasmodium falciparum]; tert-butyl [2-[[6-cyano-1-[(1-methyl-1H-imidazol-5-yl)methyl]-1,2,3,4-tetrahydroquinolin-3-yl](pyridin-2-ylsulfonyl)amino]ethyl]carbamate (91% inhibition at 50 nM) [Plasmodium falciparum]; tert-butyl [3-[[6-cyano-1-[(1-methyl-1H-imidazol-5-yl)methyl]-1,2,3,4-tetrahydroquinolin-3-yl](pyridin-2-ylsulfonyl)amino]propyl]carbamate (97% inhibition at 50 nM) [Plasmodium falciparum]; tert-butyl [3-[[6-cyano-1-[(1-methyl-1H-imidazol-5-yl)methyl]-1,2,3,4-tetrahydroquinolin-3-yl](pyridin-2-ylsulfonyl)amino]propyl]methylcarbamate (86% inhibition at 50 nM) [Plasmodium falciparum]; tert-butyl [4-[[6-cyano-1-[(1-methyl-1H-imidazol-5-yl)methyl]-1,2,3,4-tetrahydroquinolin-3-yl](pyridin-2-ylsulfonyl)amino]butyl]carbamate (97% inhibition at 50 nM) [Plasmodium falciparum]; tert-butyl [4-[[6-cyano-1-[(1-methyl-1H-imidazol-5-yl)methyl]-1,2,3,4-tetrahydroquinolin-3-yl](pyridin-2-ylsulfonyl)amino]butyl]ethylcarbamate (92% inhibition at 50 nM) [Plasmodium falciparum]; tert-butyl [4-[[6-cyano-1-[(1-methyl-1H-imidazol-5-yl)methyl]-1,2,3,4-tetrahydroquinolin-3-yl](pyridin-2-ylsulfonyl)amino]butyl]methylcarbamate (98% inhibition at 50 nM) [Plasmodium falciparum]; tetrahydroquinoline [Plasmodium falciparum, Rattus norvegicus]; [(1-methyl-1H-imidazole-4-sulfonyl)-[1-(3-methyl-3H-imidazol-4-ylmethyl)-6-phenyl-1,2,3,4-tetrahydro-quinolin-3-yl]-amino]-acetic acid methyl ester (99% inhibition at 50 nM) [Plasmodium falciparum]
Inhibitors (-): [2-(4-[[[6-cyano-1-(3-methyl-3H-imidazol-4-ylmethyl)-1,2,3,4-tetrahydro-quinolin-3-yl]-(pyridine-2-sulfonyl)-amino]-methyl]-piperidin-1-yl)-2-oxo-ethyl]-carbamic acid tert-butyl ester (88% inhibition at 50 nM) [Plasmodium falciparum]; [3-[[6-cyano-1-(3-methyl-3H-imidazol-4-ylmethyl)-1,2,3,4-tetrahydro-quinolin-3-yl]-(pyridine-2-sulfonyl)-amino]-propyl]-methyl-carbamic acid methyl ester (95% inhibition at 50 nM) [Plasmodium falciparum]; [[1-(3-benzyl-3H-imidazol-4-ylmethyl)-6-cyano-1,2,3,4-tetrahydro-quinolin-3-yl]-(1-methyl-1H-imidazole-4-sulfonyl)-amino]-acetic acid tert-butyl ester (45% inhibition at 5 nM) [Plasmodium falciparum]
IC50: 0.00000029 mM for methyl 4-[[[6-cyano-1-[(1-methyl-1H-imidazol-5-yl)methyl]-1,2,3,4,6,7-hexahydroquinolin-3-yl](pyridin-2-ylsulfonyl)amino]methyl]piperidine-1-carboxylate (at pH 7.5, in 50 mM HEPES, 30 mM MgCl2, 20 mM KCl, 5 mM dithiothreitol, and 0.01% Triton X-100) [Plasmodium falciparum]; 0.0000005 mM for N-[6-cyano-1-[(1-methyl-1H-imidazol-5-yl)methyl]-1,2,3,4-tetrahydroquinolin-3-yl]-1-methyl-N-[4-(1H-pyrazol-1-yl)benzyl]-1H-imidazole-4-sulfonamide (at pH 7.5, in 50 mM HEPES, 30 mM MgCl2, 20 mM KCl, 5 mM dithiothreitol, and 0.01% Triton X-100) [Plasmodium falciparum]; 0.0000005 mM for ethyl 4-[[[6-cyano-1-[(1-methyl-1H-imidazol-5-yl)methyl]-1,2,3,4,6,7-hexahydroquinolin-3-yl](pyridin-2-ylsulfonyl)amino]methyl]piperidine-1-carboxylate (at pH 7.5, in 50 mM HEPES, 30 mM MgCl2, 20 mM KCl, 5 mM dithiothreitol, and 0.01% Triton X-100) [Plasmodium falciparum]; 0.00000058 mM for 4-[[[6-cyano-1-(3-methyl-3H-imidazol-4-ylmethyl)-1,2,3,4-tetrahydro-quinolin-3-yl]-(pyridine-2-sulfonyl)-amino]-methyl]-piperidine-1-carboxylic acid methyl ester (at pH 7.5, in 50 mM HEPES, 30 mM MgCl2, 20 mM KCl, 5 mM dithiothreitol, and 0.01% Triton X-100) [Plasmodium falciparum]; 0.0000006 mM for N-[6-cyano-1-[(1-methyl-1H-imidazol-5-yl)methyl]-1,2,3,4,6,7-hexahydroquinolin-3-yl]-N-[[1-(3,3-dimethylbutanoyl)piperidin-4-yl]methyl]pyridine-2-sulfonamide (at pH 7.5, in 50 mM HEPES, 30 mM MgCl2, 20 mM KCl, 5 mM dithiothreitol, and 0.01% Triton X-100) [Plasmodium falciparum]; 0.0000006 mM for N-[6-cyano-1-[(1-methyl-1H-imidazol-5-yl)methyl]-1,2,3,4,6,7-hexahydroquinolin-3-yl]-N-[[1-(2-methylpropanoyl)piperidin-4-yl]methyl]pyridine-2-sulfonamide (at pH 7.5, in 50 mM HEPES, 30 mM MgCl2, 20 mM KCl, 5 mM dithiothreitol, and 0.01% Triton X-100) [Plasmodium falciparum]; 0.00000065 mM for 4-[[[6-cyano-1-(3-methyl-3H-imidazol-4-ylmethyl)-1,2,3,4-tetrahydro-quinolin-3-yl]-(pyridine-2-sulfonyl)-amino]-methyl]-piperidine-1-carboxylic acid ethylamide (at pH 7.5, in 50 mM HEPES, 30 mM MgCl2, 20 mM KCl, 5 mM dithiothreitol, and 0.01% Triton X-100) [Plasmodium falciparum]; 0.00000075 mM for N-[6-cyano-1-[(1-methyl-1H-imidazol-5-yl)methyl]-1,2,3,4,6,7-hexahydroquinolin-3-yl]-N-[[1-(cyclopropylcarbonyl)piperidin-4-yl]methyl]pyridine-2-sulfonamide (at pH 7.5, in 50 mM HEPES, 30 mM MgCl2, 20 mM KCl, 5 mM dithiothreitol, and 0.01% Triton X-100) [Plasmodium falciparum]; 0.0000008 mM for N-[6-cyano-1-[(1-methyl-1H-imidazol-5-yl)methyl]-1,2,3,4,6,7-hexahydroquinolin-3-yl]-N-[(1-propanoylpiperidin-4-yl)methyl]pyridine-2-sulfonamide (at pH 7.5, in 50 mM HEPES, 30 mM MgCl2, 20 mM KCl, 5 mM dithiothreitol, and 0.01% Triton X-100) [Plasmodium falciparum]; 0.0000009 mM for pyridine-2-sulfonic acid [6-cyano-1-(3-methyl-3H-imidazol-4-ylmethyl)-1,2,3,4-tetrahydro-quinolin-3-yl]-(1-methanesulfonyl-piperidin-4-ylmethyl)-amide (at pH 7.5, in 50 mM HEPES, 30 mM MgCl2, 20 mM KCl, 5 mM dithiothreitol, and 0.01% Triton X-100) [Plasmodium falciparum]; 0.0000012 mM for pyridine-2-sulfonic acid [6-cyano-1-(3-methyl-3H-imidazol-4-ylmethyl)-1,2,3,4-tetrahydro-quinolin-3-yl]-[1-(2,2-dimethylpropionyl)-piperidin-4-ylmethyl]-amide (at pH 7.5, in 50 mM HEPES, 30 mM MgCl2, 20 mM KCl, 5 mM dithiothreitol, and 0.01% Triton X-100) [Plasmodium falciparum]; 0.0000014 mM for 4-[[[6-cyano-1-(3-methyl-3H-imidazol-4-ylmethyl)-1,2,3,4-tetrahydro-quinolin-3-yl]-(pyridine-2-sulfonyl)-amino]-methyl]-piperidine-1-carboxylic acid isobutyl ester (at pH 7.5, in 50 mM HEPES, 30 mM MgCl2, 20 mM KCl, 5 mM dithiothreitol, and 0.01% Triton X-100) [Plasmodium falciparum]; 0.0000017 mM for N-[6-cyano-1-[(1-methyl-1H-imidazol-5-yl)methyl]-1,2,3,4-tetrahydroquinolin-3-yl]-N-[2-(1H-pyrrol-1-yl)ethyl]pyridine-2-sulfonamide (at pH 7.5, in 50 mM HEPES, 30 mM MgCl2, 20 mM KCl, 5 mM dithiothreitol, 0.01% Triton X-100) [Rattus norvegicus]; 0.000002 mM for pyridine-2-sulfonic acid [6-cyano-1-(3-methyl-3H-imidazol-4-ylmethyl)-1,2,3,4-tetrahydro-quinolin-3-yl]-[1-(3,3,3-trifluoropropionyl)-piperidin-4-ylmethyl]-amide (at pH 7.5, in 50 mM HEPES, 30 mM MgCl2, 20 mM KCl, 5 mM dithiothreitol, and 0.01% Triton X-100) [Plasmodium falciparum]
IC50: 0.0000024 mM for N-[(1-acetylpiperidin-4-yl)methyl]-N-[6-cyano-1-[(1-methyl-1H-imidazol-5-yl)methyl]-1,2,3,4,6,7-hexahydroquinolin-3-yl]pyridine-2-sulfonamide (at pH 7.5, in 50 mM HEPES, 30 mM MgCl2, 20 mM KCl, 5 mM dithiothreitol, and 0.01% Triton X-100) [Plasmodium falciparum]; 0.0000026 mM for N-[6-cyano-1-[(1-methyl-1H-imidazol-5-yl)methyl]-1,2,3,4-tetrahydroquinolin-3-yl]-1-methyl-N-[4-(1H-pyrazol-1-yl)benzyl]-1H-imidazole-4-sulfonamide (at pH 7.5, in 50 mM HEPES, 30 mM MgCl2, 20 mM KCl, 5 mM dithiothreitol, 0.01% Triton X-100) [Rattus norvegicus]; 0.0000027 mM for methyl 4-[[[6-cyano-1-[(1-methyl-1H-imidazol-5-yl)methyl]-1,2,3,4,6,7-hexahydroquinolin-3-yl](pyridin-2-ylsulfonyl)amino]methyl]piperidine-1-carboxylate (at pH 7.5, in 50 mM HEPES, 30 mM MgCl2, 20 mM KCl, 5 mM dithiothreitol, and 0.01% Triton X-100) [Plasmodium falciparum]; 0.000003 mM for N-[6-cyano-1-[(1-methyl-1H-imidazol-5-yl)methyl]-1,2,3,4-tetrahydroquinolin-3-yl]-N-[(4-phenyl-1,3-oxazol-5-yl)methyl]pyridine-2-sulfonamide (at pH 7.5, in 50 mM HEPES, 30 mM MgCl2, 20 mM KCl, 5 mM dithiothreitol, 0.01% Triton X-100) [Rattus norvegicus]; 0.000003 mM for N-[(1-butanoylpiperidin-4-yl)methyl]-N-[6-cyano-1-[(1-methyl-1H-imidazol-5-yl)methyl]-1,2,3,4,6,7-hexahydroquinolin-3-yl]pyridine-2-sulfonamide (at pH 7.5, in 50 mM HEPES, 30 mM MgCl2, 20 mM KCl, 5 mM dithiothreitol, and 0.01% Triton X-100) [Plasmodium falciparum]; 0.0000032 mM for 4-[[[6-cyano-1-(3-methyl-3H-imidazol-4-ylmethyl)-1,2,3,4-tetrahydro-quinolin-3-yl]-(pyridine-2-sulfonyl)-amino]-methyl]-piperidine-1-carboxylic acid methyl ester (at pH 7.5, in 50 mM HEPES, 30 mM MgCl2, 20 mM KCl, 5 mM dithiothreitol, 0.01% Triton X-100) [Rattus norvegicus]; 0.0000034 mM for 1-methyl-N-[1-[(1-methyl-1H-imidazol-5-yl)methyl]-6-phenyl-1,2,3,4-tetrahydroquinolin-3-yl]-N-[(5-methylisoxazol-4-yl)methyl]-1H-imidazole-4-sulfonamide (at pH 7.5, in 50 mM HEPES, 30 mM MgCl2, 20 mM KCl, 5 mM dithiothreitol, 0.01% Triton X-100) [Rattus norvegicus]; 0.0000038 mM for N-[6-cyano-1-[(1-methyl-1H-imidazol-5-yl)methyl]-1,2,3,4-tetrahydroquinolin-3-yl]-N-(pyridin-2-ylmethyl)pyridine-2-sulfonamide (at pH 7.5, in 50 mM HEPES, 30 mM MgCl2, 20 mM KCl, 5 mM dithiothreitol, 0.01% Triton X-100) [Rattus norvegicus]; 0.0000048 mM for 1-methylethyl 4-[([1-[(1-methyl-1H-imidazol-5-yl)methyl]-6-phenyl-1,2,3,4-tetrahydroquinolin-3-yl][(1-methyl-1H-imidazol-4-yl)sulfonyl]amino)methyl]piperidine-1-carboxylate (at pH 7.5, in 50 mM HEPES, 30 mM MgCl2, 20 mM KCl, 5 mM dithiothreitol, 0.01% Triton X-100) [Rattus norvegicus]; 0.000005 mM for N-tert-butyl-N2-[6-cyano-1-(1-methyl-1H-imidazol-5-yl)-1,2,3,4-tetrahydroquinolin-3-yl]-N2-[(1-methyl-1H-imidazol-2-yl)sulfonyl]glycinamide (at pH 7.5, in 50 mM HEPES, 30 mM MgCl2, 20 mM KCl, 5 mM dithiothreitol, 0.01% Triton X-100) [Rattus norvegicus]; 0.000005 mM for N-[6-cyano-1-[(1-methyl-1H-imidazol-5-yl)methyl]-1,2,3,4-tetrahydroquinolin-3-yl]-1-methyl-N-[4-(1H-1,2,4-triazol-1-yl)benzyl]-1H-imidazole-4-sulfonamide (at pH 7.5, in 50 mM HEPES, 30 mM MgCl2, 20 mM KCl, 5 mM dithiothreitol, and 0.01% Triton X-100) [Plasmodium falciparum]; 0.0000055 mM for ethyl 4-[[[6-cyano-1-[(1-methyl-1H-imidazol-5-yl)methyl]-1,2,3,4,6,7-hexahydroquinolin-3-yl](pyridin-2-ylsulfonyl)amino]methyl]piperidine-1-carboxylate (at pH 7.5, in 50 mM HEPES, 30 mM MgCl2, 20 mM KCl, 5 mM dithiothreitol, 0.01% Triton X-100) [Rattus norvegicus]; 0.0000065 mM for N-[(1-butanoylpiperidin-4-yl)methyl]-N-[6-cyano-1-[(1-methyl-1H-imidazol-5-yl)methyl]-1,2,3,4,6,7-hexahydroquinolin-3-yl]pyridine-2-sulfonamide (at pH 7.5, in 50 mM HEPES, 30 mM MgCl2, 20 mM KCl, 5 mM dithiothreitol, 0.01% Triton X-100) [Rattus norvegicus]; 0.000007 mM for tert-butyl 4-[[[6-cyano-1-[(1-methyl-1H-imidazol-5-yl)methyl]-1,2,3,4-tetrahydroquinolin-3-yl](pyridin-2-ylsulfonyl)amino]methyl]piperidine-1-carboxylate (at pH 7.5, in 50 mM HEPES, 30 mM MgCl2, 20 mM KCl, 5 mM dithiothreitol, 0.01% Triton X-100) [Rattus norvegicus]; 0.000007 mM for N-[6-cyano-1-[(1-methyl-1H-imidazol-5-yl)methyl]-1,2,3,4,6,7-hexahydroquinolin-3-yl]-N-[[1-(phenylcarbonyl)piperidin-4-yl]methyl]pyridine-2-sulfonamide (at pH 7.5, in 50 mM HEPES, 30 mM MgCl2, 20 mM KCl, 5 mM dithiothreitol, and 0.01% Triton X-100) [Plasmodium falciparum]
IC50: 0.0000075 mM for 1-methyl-1H-imidazole-4-sulfonic acid [6-cyano-1-(3-methyl-3H-imidazol-4-yl-methyl)-1,2,3,4-tetrahydro-quinolin-3-yl]-(3-methoxy-propyl)-amide (at pH 7.5, in 50 mM HEPES, 30 mM MgCl2, 20 mM KCl, 5 mM dithiothreitol, 0.01% Triton X-100) [Rattus norvegicus]; 0.0000078 mM for N-[6-cyano-1-[(1-methyl-1H-imidazol-5-yl)methyl]-1,2,3,4,6,7-hexahydroquinolin-3-yl]-N-[[1-(3,3-dimethylbutanoyl)piperidin-4-yl]methyl]pyridine-2-sulfonamide (at pH 7.5, in 50 mM HEPES, 30 mM MgCl2, 20 mM KCl, 5 mM dithiothreitol, 0.01% Triton X-100) [Rattus norvegicus]; 0.000008 mM for N-tert-butyl-N2-[6-cyano-1-(1-methyl-1H-imidazol-5-yl)-1,2,3,4-tetrahydroquinolin-3-yl]-N2-[(1-methyl-1H-imidazol-2-yl)sulfonyl]glycinamide (at pH 7.5, in 50 mM HEPES, 30 mM MgCl2, 20 mM KCl, 5 mM dithiothreitol, and 0.01% Triton X-100) [Plasmodium falciparum]; 0.00001 mM for N-[(6-chloro-2,1,3-benzothiadiazol-5-yl)methyl]-N-[6-cyano-1-[(1-methyl-1H-imidazol-5-yl)methyl]-1,2,3,4-tetrahydroquinolin-3-yl]pyridine-2-sulfonamide (at pH 7.5, in 50 mM HEPES, 30 mM MgCl2, 20 mM KCl, 5 mM dithiothreitol, 0.01% Triton X-100) [Rattus norvegicus]; 0.000016 mM for N-[6-cyano-1-[(1-methyl-1H-imidazol-5-yl)methyl]-1,2,3,4,6,7-hexahydroquinolin-3-yl]-N-[[1-(phenylcarbonyl)piperidin-4-yl]methyl]pyridine-2-sulfonamide (at pH 7.5, in 50 mM HEPES, 30 mM MgCl2, 20 mM KCl, 5 mM dithiothreitol, 0.01% Triton X-100) [Rattus norvegicus]; 0.000025 mM for 4-[[[6-cyano-1-(3-methyl-3H-imidazol-4-ylmethyl)-1,2,3,4-tetrahydro-quinolin-3-yl]-(pyridine-2-sulfonyl)-amino]-methyl]-piperidine-1-carboxylic acid isobutyl ester (at pH 7.5, in 50 mM HEPES, 30 mM MgCl2, 20 mM KCl, 5 mM dithiothreitol, 0.01% Triton X-100) [Rattus norvegicus]; 0.000042 mM for N-tert-butyl-N2-[6-cyano-1-(4-fluorophenyl)-1,2,3,4-tetrahydroquinolin-3-yl]-N2-[(1-methyl-1H-imidazol-2-yl)sulfonyl]glycinamide (at pH 7.5, in 50 mM HEPES, 30 mM MgCl2, 20 mM KCl, 5 mM dithiothreitol, and 0.01% Triton X-100) [Plasmodium falciparum]; 0.00005 mM for tert-butyl N-[6-cyano-1-[(1-methyl-1H-imidazol-5-yl)methyl]-1,2,3,4-tetrahydroquinolin-3-yl]-N-(phenylcarbonyl)glycinate (IC50 above 0.00005 mM, at pH 7.5, in 50 mM HEPES, 30 mM MgCl2, 20 mM KCl, 5 mM dithiothreitol, and 0.01% Triton X-100) [Plasmodium falciparum]; 0.00005 mM for tert-butyl N-[6-cyano-1-[(1-methyl-1H-imidazol-5-yl)methyl]-1,2,3,4-tetrahydroquinolin-3-yl]-N-[(1-methyl-1H-imidazol-4-yl)carbonyl]glycinate (IC50 above 0.00005 mM, at pH 7.5, in 50 mM HEPES, 30 mM MgCl2, 20 mM KCl, 5 mM dithiothreitol, and 0.01% Triton X-100) [Plasmodium falciparum]; 0.00005 mM for tert-butyl N-[6-cyano-1-[(1-methyl-1H-imidazol-5-yl)methyl]-1,2,3,4-tetrahydroquinolin-3-yl]-N-[(5-methylisoxazol-3-yl)carbonyl]glycinate (IC50 above 0.00005 mM, at pH 7.5, in 50 mM HEPES, 30 mM MgCl2, 20 mM KCl, 5 mM dithiothreitol, and 0.01% Triton X-100) [Plasmodium falciparum]; 0.000105 mM for N-[1-[(1-methyl-1H-imidazol-5-yl)methyl]-6-phenyl-1,2,3,4-tetrahydroquinolin-3-yl]pyridine-2-sulfonamide (at pH 7.5, in 50 mM HEPES, 30 mM MgCl2, 20 mM KCl, 5 mM dithiothreitol, 0.01% Triton X-100) [Rattus norvegicus]; 0.00044 mM for N-[(3-bromonaphthalen-2-yl)methyl]-N-[6-cyano-1-[(1-methyl-1H-imidazol-5-yl)methyl]-1,2,3,4-tetrahydroquinolin-3-yl]pyridine-2-sulfonamide (at pH 7.5, in 50 mM HEPES, 30 mM MgCl2, 20 mM KCl, 5 mM dithiothreitol, 0.01% Triton X-100) [Rattus norvegicus]; 0.0008 mM for N-tert-butyl-N2-[6-cyano-1-(1H-imidazol-4-yl)-1,2,3,4-tetrahydroquinolin-3-yl]-N2-[(1-methyl-1H-imidazol-2-yl)sulfonyl]glycinamide (at pH 7.5, in 50 mM HEPES, 30 mM MgCl2, 20 mM KCl, 5 mM dithiothreitol, and 0.01% Triton X-100) [Plasmodium falciparum]; 0.0009 mM for N-([1-[(4-chlorophenyl)carbonyl]piperidin-4-yl]methyl)-N-[6-cyano-1-[(1-methyl-1H-imidazol-5-yl)methyl]-1,2,3,4,6,7-hexahydroquinolin-3-yl]pyridine-2-sulfonamide (at pH 7.5, in 50 mM HEPES, 30 mM MgCl2, 20 mM KCl, 5 mM dithiothreitol, and 0.01% Triton X-100) [Plasmodium falciparum]; 0.001 mM for N-[6-cyano-1-[(1-methyl-1H-imidazol-5-yl)methyl]-1,2,3,4-tetrahydroquinolin-3-yl]-N-(2-fluorobenzyl)-1-methyl-1H-imidazole-4-sulfonamide (at pH 7.5, in 50 mM HEPES, 30 mM MgCl2, 20 mM KCl, 5 mM dithiothreitol, 0.01% Triton X-100) [Rattus norvegicus]
Purification: partially purified [Rattus norvegicus]
Names used: PFT [Rattus norvegicus, Plasmodium falciparum]